6alpha-ethyl-23(S)-methylcholic acid
Homo sapiens, Comparative Toxicogenomics Database, MeSH C545501

6alpha-ethyl-23(S)-methylcholic acid results in increased activity of protein:
- GPBAR1 (PMID 32738331)

Interactions in context:
- 6alpha-ethyl-23(S)-methylcholic acid binds to and results in increased activity of GPBAR1 protein (PMID 23022524)
- [6alpha-ethyl-23(S)-methylcholic acid co-treated with Glucose] results in increased secretion of INS protein (PMID 23022524)
